2,4-dichlorobenzoic acid
Homo sapiens, Comparative Toxicogenomics Database, MeSH C070735

Effects on cell and tissue processes:
- [sodium arsenite affects benzene metabolic process] which results in increased abundance of 2,4-dichlorobenzoic acid, in Hep G2 Cells (PMID 38734222)
